MNXR148179: ATP:[L-glutamate:ammonia ligase (ADP-forming)] adenylyltransferase

Reaction: diphosphate + Adenylyl-[L-glutamate:ammonia ligase (ADP-forming)] = H(+) + ATP + [L-Glutamate:ammonia ligase (ADP-forming)]
Mass and charge balanced.
Compounds:
- diphosphate (MNXM11; chebi:33019), HO7P2, charge -3, SMILES [H]OP(=O)([O-])OP(=O)([O-])[O-]
- Adenylyl-[L-glutamate:ammonia ligase (ADP-forming)] (MNXM728693; keggC:C01299), C20H22N7O9P*2, charge 0, SMILES [*]NC(=O)[C@H](CC1=CC=C(OP(=O)(O)OC[C@H]2O[C@@H](N3C=NC4=C(N)N=CN=C43)[C@H](O)[C@@H]2O)C=C1)NC([*])=O
- H(+) (MNXM1; mnx:PROTON), H, charge 1, SMILES [H+]
- ATP (MNXM3; chebi:30616), C10H12N5O13P3, charge -4, SMILES NC1=NC=NC2=C1N=CN2[C@@H]1O[C@H](COP(=O)([O-])OP(=O)([O-])OP(=O)([O-])[O-])[C@@H](O)[C@H]1O
- [L-Glutamate:ammonia ligase (ADP-forming)] (MNXM96102; keggC:C01281), C10H10N2O3*2, charge 0, SMILES [*]NC(=O)[C@H](CC1=CC=C(O)C=C1)NC([*])=O
EC numbers: 2.7.7.42 ([glutamine synthetase] adenylyltransferase)

The same reaction in each source database:
- KEGG R03473 (ATP:[L-glutamate:ammonia ligase (ADP-forming)] adenylyltransferase): ATP + [L-Glutamate:ammonia ligase (ADP-forming)] <=> Diphosphate + Adenylyl-[L-glutamate:ammonia ligase (ADP-forming)]
- ModelSEED rxn06390 (ATP:[L-glutamate:ammonia ligase (ADP-forming)] adenylyltransferase; R03473): ATP + [L-Glutamate:ammonia ligase (ADP-forming)] = PPi + H+ + Adenylyl-[L-glutamate:ammonia ligase (ADP-forming)]
